5-hydroxytryptamine receptor 2C (HTR2C, UniProt P28335)

Organism: Homo sapiens

Regulation
[Muscarinic acetylcholine receptor M1:5-hydroxytryptamine receptor 2C:Gαq:Guanine nucleotide-binding protein G(I)/G(S)/G(T) subunit beta-1:Guanine nucleotide-binding protein G(T) subunit gamma-T1:Tubby protein homolog] activates (+) [Gαq:1-phosphatidylinositol 4,5-bisphosphate phosphodiesterase beta1:Tubby protein homolog:PIP2 [3H]]

Function
This is one of the several different receptors for 5- hydroxytryptamine (serotonin), a biogenic hormone that functions as a neurotransmitter, a hormone, and a mitogen. This receptor mediates its action by association with G proteins that activate a phosphatidylinositol-calcium second messenger system